Organism: Alteromonadales
Source: RegPrecise 3
Regulator type: Transcription factor
Regulation mode: activator (repressor)
Genomes: Pseudoalteromonas tunicata D2 (4 genes); Colwellia psychrerythraea 34H (4 genes); Pseudoalteromonas haloplanktis TAC125 (4 genes); Pseudoalteromonas atlantica T6c (4 genes)
Most common sites: AAGAGTCTTAATGACTCAT, ACGTGTCTTTTTGACTCAA, TTGAGTCAAAAAGACACGT, ATGAGTCATTAAGACTCTT, CGTAGTCATTATGACCTTG, TGTGGTCATAATGACTCTA

Regulated gene orthologs, most conserved first:
- norR (anaerobic nitric oxide reductase transcription regulator, Fis family): 4 of 4 genomes (PTD2_10353, CPS_0851, PSHAa2883, Patl_3475)
- Patl_3474 (hypothetical protein): 4 of 4 genomes (PTD2_10348, CPS_0850, PSHAa2882, Patl_3474)
- nnrS (heme and Cu protein, response to NO): 4 of 4 genomes (PTD2_10343, CPS_0849, PSHAa2881, Patl_3473)
- hmpA (Flavohemoprotein, nitric oxide dioxygenase): 4 of 4 genomes (PTD2_10338, CPS_0848, PSHAa2880, Patl_3472)

Regulog: NorR - Alteromonadales
Biological process: Nitrosative stress response
Effector: Nitric oxide
Regulator family: Fis
